Target: APOBEC4
Organism: Homo sapiens
Identifier: Q8WW27
Protein name: Putative deaminase APOBEC-4

Regulation collected from pathway and interaction resources:
- FOXP3 (Forkhead box protein P3) regulates transcription of APOBEC4 [HTRIdb; PMID 20554955]